Regulon: FabR regulon
Organism: Shewanella oneidensis MR-1
Source: RegPrecise 3
Regulator type: Transcription factor
Regulation mode: repressor
Size: 8 genes in 7 operons
Method: comparative genomics reconstruction; positions are relative to the first gene's start codon
Biological process: Fatty acid biosynthesis
Effector: Unsaturated acyl-ACP; Unsaturated acyl-CoA
Regulator family: TetR
Regulator locus tag: SO_0198
Regulog: FabR - Shewanellaceae

Regulated operons:
Operon hylII
  Site: AGCGTACACGTGTAAGCT at -114 (score 6.5)
  hylII (SO_2447): COG1272: Predicted membrane protein hemolysin III homolog
Operon lcfE
  Site: GCGGTACACTTGTAAGCT at -121 (score 4.8)
  lcfE (SO_0075): Long-chain-fatty-acid--CoA ligase (EC 6.2.1.3)
Operon fadL
  Site: GGCGTACAGGTGTACGCT at -311 (score 6.2)
  fadL (SO_3099): Long-chain fatty acid transport protein
Operon plsC-rraB
  Site: AGCTTACAGATGTAAACA at -80 (score 4.9)
  plsC (SO_0567): 1-acyl-sn-glycerol-3-phosphate acyltransferase (EC 2.3.1.51)
  rraB (SO_0568): Ribonuclease E inhibitor RraB
Operon fabR
  Site: AGCGTACAGCTGTAAGCT at -119 (score 6.3)
  fabR (SO_0198): Unsaturated fatty acid biosythesis repressor FabR, TetR family
Operon fabA
  Site: AGCTTACACGTGTTCGCT at -53 (score 6.3)
  fabA (SO_1856): 3-hydroxydecanoyl-[acyl-carrier-protein] dehydratase (EC 4.2.1.60)
Operon OLE1
  Site: AGCTTACAGCTGTACGCT at -42 (score 6.3)
  OLE1 (SO_0197): Fatty acid desaturase (EC 1.14.19.1)
